Enzyme: CCND1
Organism: Homo sapiens
Modification: phosphorylation
Protein name: G1/S-specific cyclin-D1

Substrates and sites (the sources may list a subunit or partner of the modifying enzyme):
1. BRCA1: Ser632 [SIGNOR; PMID 17334399]
2. CDC25A: Ser40 [PhosphoSite, SIGNOR; PMID 28192398]; Ser88 [SIGNOR; PMID 28192398]
3. CTNNB1: Ser45 [HPRD, KEA, PhosphoSite, REACH, SIGNOR, Sparser, phosphoELM; PMID 17208333]
4. KAT2A: Thr272 [SIGNOR; PMID 24870244]; Ser372 [PhosphoSite, SIGNOR; PMID 24870244]
5. MEF2D: Ser98 [PhosphoSite, SIGNOR; PMID 25733682]; Ser110 [PhosphoSite, SIGNOR; PMID 25733682]
6. NDEL1: Thr245 [SIGNOR; PMID 12796778]
7. RASSF1: Ser207 [PhosphoSite, SIGNOR, Sparser; PMID 18071316, 22438769, 22548173, 31963420]
8. RB1: Thr5 [SIGNOR; PMID 9139732]; Thr356 [HPRD, KEA, PhosphoSite, REACH, SIGNOR, phosphoELM; PMID 18669648, 9139732, 27507850]; Ser780 [HPRD, KEA, PhosphoSite, REACH, RLIMS-P, SIGNOR, Sparser; PMID 11254678, 16326706, 19651622, 9003781, 10359571, 12657252, 18981099, 19551155, 21705135, 22263797, 23336272, 24361483, 26121043, 26225123, 27430527, 27708221, 27862183, 28249908, 30519351, 30765874, 31727874, 33533922]; Ser788 [HPRD, KEA, PhosphoSite, SIGNOR; PMID 19651622, 19664994, 9139732]; Ser795 [SIGNOR; PMID 23336272]; Thr826 [SIGNOR; PMID 9139732]
9. RUNX3: Ser356 [PhosphoSite, SIGNOR, Sparser; PMID 19351720, 31015486]
10. TSC2: Ser1217 [PhosphoSite, SIGNOR; PMID 32294430]; Ser1452 [PhosphoSite, SIGNOR; PMID 32294430]
11. UBTF: Ser484 [SIGNOR; PMID 10202152]
12. UNG: Ser12 [SIGNOR; PMID 18079698]; Ser14 [SIGNOR; PMID 18079698]; Ser23 [SIGNOR; PMID 18079698]; Thr60 [SIGNOR; PMID 18079698]